Pathway figure: The structure and origins of natural molecules that have activity to incite or inhibit Nrf2
Paper: Keap1–Nrf2 pathway: A promising target towards lung cancer prevention and therapeutics. Ying-Hui Tong, et al. Chronic Dis Transl Med. 2015 Sep;1(3):175-186. PMC5643752, F3
Possible Homo sapiens genes, matched automatically to the figure's text: LYST, SFN, SMC2, SPICE1
